Organism: Homo sapiens
Source: miRTarBase
Content: experimentally tested microRNA to target interactions; genes are those of the organism named

Weak evidence from HITS-CLIP, PMID 19536157 (4):
- ARL6IP4 (ARF like GTPase 6 interacting protein 4)
- MPEG1 (macrophage expressed 1)
- PARVB (parvin beta)
- ZNF460 (zinc finger protein 460)

Weak evidence from HITS-CLIP, PMID 22927820 (1):
- SEPTIN6 (septin 6)

Weak evidence from HITS-CLIP, PMID 23313552 (6):
OCRL, DCAF16, KDELR1, ANGEL1, TGFBR1, CYB561

Weak evidence from HITS-CLIP, PMID 23706177 (1):
TAF1D

Weak evidence from HITS-CLIP, PMID 23824327 (10):
- AP1M1 (adaptor related protein complex 1 subunit mu 1)
- BMPR1A (bone morphogenetic protein receptor type 1A)
- CISD1 (CDGSH iron sulfur domain 1)
- DYRK4 (dual specificity tyrosine phosphorylation regulated kinase 4)
- KCTD11 (potassium channel tetramerization domain containing 11)
- LACC1 (laccase domain multifunctional purine nucleosidase 1)
- METTL1 (methyltransferase 1, tRNA methylguanosine)
- RMDN1 (regulator of microtubule dynamics 1)
- TET3 (tet methylcytosine dioxygenase 3)
- TRIM14 (tripartite motif containing 14)

Weak evidence from HITS-CLIP, PMID 27418678 (2):
MATCAP1, ZNF730

Weak evidence from PAR-CLIP, PMID 20371350 (17):
- CDT1 (chromatin licensing and DNA replication factor 1)
- COA1 (cytochrome c oxidase assembly factor 1)
- CPE (carboxypeptidase E)
- F2R (coagulation factor II thrombin receptor)
- FGF2 (fibroblast growth factor 2)
- KCNB1 (potassium voltage-gated channel subfamily B member 1)
- LRRC8B (leucine rich repeat containing 8 VRAC subunit B)
- NACC2 (NACC family member 2)
- PRRC2B (proline rich coiled-coil 2B)
- PTP4A1 (protein tyrosine phosphatase 4A1)
- RPH3A (rabphilin 3A)
- SESN3 (sestrin 3)
- SLC5A3 (solute carrier family 5 member 3)
- SP1 (Sp1 transcription factor)
- THRAP3 (thyroid hormone receptor associated protein 3)
- UBE3C (ubiquitin protein ligase E3C)
- ZNF746 (zinc finger protein 746)

Weak evidence from PAR-CLIP, PMID 21572407 (11):
- GNPTAB (N-acetylglucosamine-1-phosphate transferase subunits alpha and beta)
- ENC1 (ectodermal-neural cortex 1)
- TRAPPC2 (trafficking protein particle complex subunit 2)
- AKAP11 (A-kinase anchoring protein 11)
- EXT1 (exostosin glycosyltransferase 1)
- EIF4A3 (eukaryotic translation initiation factor 4A3)
- ZFP91 (ZFP91 zinc finger protein, atypical E3 ubiquitin ligase)
- DR1 (down-regulator of transcription 1)
- GRB2 (growth factor receptor bound protein 2)
- FYRD1 (FYRN and FYRC domains INO80 complex interactor 1)
- ATXN7L3B (ataxin 7 like 3B)

Weak evidence from PAR-CLIP, PMID 22012620 (8):
- NPEPPS (aminopeptidase puromycin sensitive)
- RTTN (rotatin)
- NXT2 (nuclear transport factor 2 like export factor 2)
- SPRING1 (SREBF pathway regulator in golgi 1)
- LDHD (lactate dehydrogenase D)
- FRK (fyn related Src family tyrosine kinase)
- NR2E1 (nuclear receptor subfamily 2 group E member 1)
- PPP1R15B (protein phosphatase 1 regulatory subunit 15B)

Weak evidence from PAR-CLIP, PMID 22100165 (7):
- CMTM4 (CKLF like MARVEL transmembrane domain containing 4)
- POU3F2 (POU class 3 homeobox 2)
- WBP1L (WW domain binding protein 1 like)
- TSTD2 (thiosulfate sulfurtransferase like domain containing 2)
- KMT2A (lysine methyltransferase 2A)
- DPP6 (dipeptidyl peptidase like 6)
- PDHA1 (pyruvate dehydrogenase E1 subunit alpha 1)

Weak evidence from PAR-CLIP, PMID 23446348 (7):
- PDGFRA (platelet derived growth factor receptor alpha)
- CEBPG (CCAAT enhancer binding protein gamma)
- SF3B3 (splicing factor 3b subunit 3)
- TLE3 (TLE family member 3, transcriptional corepressor)
- CENPA (centromere protein A)
- ZNF354B (zinc finger protein 354B)
- UNG (uracil DNA glycosylase)

Weak evidence from PAR-CLIP, PMID 23592263 (91):
- ACADSB (acyl-CoA dehydrogenase short/branched chain)
- ACVR1B (activin A receptor type 1B)
- ALKBH5 (alkB homolog 5, RNA demethylase)
- AP1S1 (adaptor related protein complex 1 subunit sigma 1)
- AP3M2 (adaptor related protein complex 3 subunit mu 2)
- AR (androgen receptor)
- ARL10 (ARF like GTPase 10)
- ARSK (arylsulfatase family member K)
- BACE2 (beta-secretase 2)
- BDNF-AS (BDNF antisense RNA)
- BMP2 (bone morphogenetic protein 2)
- BSCL2 (BSCL2 lipid droplet biogenesis associated, seipin)
- C3orf80 (chromosome 3 open reading frame 80)
- CACNA2D2 (calcium voltage-gated channel auxiliary subunit alpha2delta 2)
- CDC5L (cell division cycle 5 like)
- CDCA3 (cell division cycle associated 3)
- DNAJC8 (DnaJ heat shock protein family (Hsp40) member C8)
- DYRK2 (dual specificity tyrosine phosphorylation regulated kinase 2)
- E2F2 (E2F transcription factor 2)
- E2F3 (E2F transcription factor 3)
- EFNA1 (ephrin A1)
- EHD1 (EH domain containing 1)
- EIF5AL1 (eukaryotic translation initiation factor 5A like 1)
- EPN1 (epsin 1)
- ERGIC2 (ERGIC and golgi 2)
- FAM217B (family with sequence similarity 217 member B)
- FARSA (phenylalanyl-tRNA synthetase subunit alpha)
- FIZ1 (FLT3 interacting zinc finger 1)
- FOXC1 (forkhead box C1)
- FURIN (furin, paired basic amino acid cleaving enzyme)
- G3BP1 (G3BP stress granule assembly factor 1)
- GABARAP (GABA type A receptor-associated protein)
- GATAD2A (GATA zinc finger domain containing 2A)
- GLRA3 (glycine receptor alpha 3)
- GP5 (glycoprotein V platelet)
- GTPBP2 (GTP binding protein 2)
- HDLBP (high density lipoprotein binding protein)
- HMGXB3 (HMG-box containing 3)
- HYOU1 (hypoxia up-regulated 1)
- IPPK (inositol-pentakisphosphate 2-kinase)
- KIAA2013 (KIAA2013)
- KLHL12 (kelch like family member 12)
- KLHL25 (kelch like family member 25)
- KNSTRN (kinetochore localized astrin (SPAG5) binding protein)
- LASP1 (LIM and SH3 protein 1)
- LATS2 (large tumor suppressor kinase 2)
- MAVS (mitochondrial antiviral signaling protein)
- MEX3A (mex-3 RNA binding family member A)
- MGAT5B (alpha-1,6-mannosylglycoprotein 6-beta-N-acetylglucosaminyltransferase B)
- MINK1 (misshapen like kinase 1)
- MRI1 (methylthioribose-1-phosphate isomerase 1)
- MUL1 (mitochondrial E3 ubiquitin protein ligase 1)
- NCBP3 (nuclear cap binding subunit 3)
- NEGR1 (neuronal growth regulator 1)
- NRBP1 (nuclear receptor binding protein 1)
- OGT (O-linked N-acetylglucosamine (GlcNAc) transferase)
- PDGFB (platelet derived growth factor subunit B)
- PEDS1 (plasmanylethanolamine desaturase 1)
- PEDS1-UBE2V1 (PEDS1-UBE2V1 readthrough)
- PIGS (phosphatidylinositol glycan anchor biosynthesis class S)
- PNRC1 (proline rich nuclear receptor coactivator 1)
- POGZ (pogo transposable element derived with ZNF domain)
- PRSS16 (serine protease 16)
- PSMD3 (proteasome 26S subunit, non-ATPase 3)
- RAB2B (RAB2B, member RAS oncogene family)
- RAB7A (RAB7A, member RAS oncogene family)
- RAP1GDS1 (Rap1 GTPase-GDP dissociation stimulator 1)
- RGMB (repulsive guidance molecule BMP co-receptor b)
- RNF41 (ring finger protein 41)
- SDK1 (sidekick cell adhesion molecule 1)
- SFT2D2 (SFT2 domain containing 2)
- SH3TC2 (SH3 domain and tetratricopeptide repeats 2)
- SLC25A36 (solute carrier family 25 member 36)
- SLC2A14 (solute carrier family 2 member 14)
- SLC35H1 (solute carrier family 35 member H1)
- SLC38A4 (solute carrier family 38 member 4)
- SMG1 (SMG1 nonsense mediated mRNA decay associated PI3K related kinase)
- SPSB1 (splA/ryanodine receptor domain and SOCS box containing 1)
- SSTR1 (somatostatin receptor 1)
- STS (steroid sulfatase)
- SUMO1 (small ubiquitin like modifier 1)
- TBC1D2B (TBC1 domain family member 2B)
- TMBIM6 (transmembrane BAX inhibitor motif containing 6)
- TNPO2 (transportin 2)
- UBE2V1 (ubiquitin conjugating enzyme E2 V1)
- VPS35 (VPS35 retromer complex component)
- WAC (WW domain containing adaptor with coiled-coil)
- ZBTB33 (zinc finger and BTB domain containing 33)
- ZC3HAV1L (ZC3HAV1 like)
- ZNF3 (zinc finger protein 3)
- ZNF827 (zinc finger protein 827)

Weak evidence from PAR-CLIP, PMID 24398324 (3):
- LONRF3 (LON peptidase N-terminal domain and ring finger 3)
- CASP2 (caspase 2)
- RNF44 (ring finger protein 44)

Weak evidence from PAR-CLIP, PMID 26701625 (31):
- CCAR2 (cell cycle and apoptosis regulator 2)
- CCND1 (cyclin D1)
- CHD3 (chromodomain helicase DNA binding protein 3)
- ECE1 (endothelin converting enzyme 1)
- ELL (elongation factor for RNA polymerase II)
- FBXL19 (F-box and leucine rich repeat protein 19)
- GAN (gigaxonin)
- GPR183 (G protein-coupled receptor 183)
- GPR61 (G protein-coupled receptor 61)
- HDGF (heparin binding growth factor)
- HIC2 (HIC ZBTB transcriptional repressor 2)
- IQCE (IQ motif containing E)
- JAKMIP3 (Janus kinase and microtubule interacting protein 3)
- JUND (JunD proto-oncogene, AP-1 transcription factor subunit)
- KMT2D (lysine methyltransferase 2D)
- LMNB2 (lamin B2)
- MAOB (monoamine oxidase B)
- MCL1 (MCL1 apoptosis regulator, BCL2 family member)
- MEF2D (myocyte enhancer factor 2D)
- MLF2 (myeloid leukemia factor 2)
- NACC1 (nucleus accumbens associated 1)
- PEX26 (peroxisomal biogenesis factor 26)
- RAB3A (RAB3A, member RAS oncogene family)
- RNF187 (ring finger protein 187)
- SENP2 (SUMO specific peptidase 2)
- SLC25A6 (solute carrier family 25 member 6)
- SOCS7 (suppressor of cytokine signaling 7)
- STIP1 (stress induced phosphoprotein 1)
- TEX261 (testis expressed 261)
- TMEM127 (transmembrane protein 127)
- ZBED1 (zinc finger BED-type containing 1)

Weak evidence from PAR-CLIP, PMID 27292025 (5):
FHL2, GRK2, HCFC1, NUCLEOLIN, YPEL4

microRNA: hsa-miR-6739-5p
